MNXR122003: very-long-chain 3-oxoacyl-CoA synthase

Reaction: malonyl-CoA + a very-long-chain fatty acyl-CoA = CO2 + CoA + a very-long-chain 3-oxoacyl-CoA
Not balanced or not checked.
EC numbers: 2.3.1.199 (very-long-chain 3-oxoacyl-CoA synthase)

The same reaction in each source database:
- MetaCyc RXN-7697: malonyl-CoA + a very-long-chain 2,3,4-saturated fatty acyl CoA => a very-long-chain 3-oxoacyl-CoA + CO2 + coenzyme A
